Reaction: ATP + 5-Methylthio-D-ribose <-> ADP + 5-Methylthio-D-ribose 1-phosphate (SABIO-RK)
Pathways: Cysteine and methionine metabolism; Metabolic pathways
KEGG Reaction: R04143
MetaNetX Reaction: MNXR145726
Rhea Reaction: 22314

Bacillus subtilis: S-methyl-5-thioribose kinase (EC 2.7.1.100), mtnK (O31663). Source: MtnK, methylthioribose kinase, is a starvation-induced protein in Bacillus subtilis (PMID 11545674).
  - ATP + 5-Methylthio-D-ribose => 5-Methylthio-D-ribose 1-phosphate + ADP; pH 9, 37 °C; concentration(unknown compound) 0.00015 mg/ml, concentration(5-Methylthio-D-ribose) 0 to 0.00032 M, concentration(ATP) 0.001 M, Km(5-Methylthio-D-ribose) 6e-05 M